Left side:
- protoaustinoid A: CHEBI:156350; formula C26H38O5, charge 0; SMILES C=C1[C@@]2(C)C[C@H]3[C@]4(C)CC[C@@H](O)C(C)(C)[C@H]4CC[C@]3(C)[C@]1(C(=O)OC)C(=O)[C@H](C)C2=O
- AH2 [hydrogen donor]: CHEBI:17499; formula H2R, charge 0; SMILES [H]*[H]
- O2 [dioxygen]: CHEBI:15379; formula O2, charge 0; SMILES O=O
Right side:
- berkeleyone A: CHEBI:69024; formula C26H38O6, charge 0; SMILES C=C1[C@@]2(C)C[C@H]3[C@]4(C)CC[C@@H](O)C(C)(C)[C@H]4CC[C@]3(C)[C@]1(C(=O)OC)C(=O)[C@@](C)(O)C2=O
- A [hydrogen acceptor]: CHEBI:13193; formula R, charge 0; SMILES *
- H2O [water]: CHEBI:15377; formula H2O, charge 0; SMILES O
Reaction SMILES (left to right): [H][C@@]12C[C@]3(C)C(=C)[C@@](C(=O)OC)(C(=O)[C@H](C)C3=O)[C@@]1(C)CC[C@]1([H])C(C)(C)[C@H](O)CC[C@@]21C.[H]*[H].O=O>>[H][C@@]12C[C@]3(C)C(=C)[C@@](C(=O)OC)(C(=O)[C@@](C)(O)C3=O)[C@@]1(C)CC[C@]1([H])C(C)(C)[C@H](O)CC[C@@]21C.*.[H]O[H]
Status: approved, chemically balanced.

Enzymes curated in Swiss-Prot (3 proteins, 3 organisms):
- Aspergillus nidulans (strain FGSC A4 / ATCC 38163 / CBS 112.46 / NRRL 194 / M139) (Emericella nidulans): ausB, FAD-binding monooxygenase ausB (Q5ATK1; physiological direction left-to-right; experimental; PMID:23865690)
- Aspergillus calidoustus: ausB, FAD-binding monooxygenase ausB (A0A0U4ZPL6; physiological direction left-to-right; by similarity)
- Penicillium brasilianum: ausB, FAD-binding monooxygenase ausB (A0A0F7TXA8; physiological direction left-to-right; by similarity)

Literature: PMID:23865690

These participants make up RHEA:65140: protoaustinoid A + AH2 + O2 = berkeleyone A + A + H2O
